Relations between molecules in a Homo sapiens pathway from PathBank.
The pairs below are inferred automatically from reactions and complexes. Any citations are for those, not for the pair itself.

ABAT catalyses a step that precedes the step catalysed by ALDH2, AOX1; ALDH6A1 [PMID 1527093, 6418146, 10947204, 11238307, 15304357].
ACAA2 catalyses a step that precedes the step catalysed by ACAT1 [PMID 676035, 3709573, 4721607, 7649996, 7775433, 7923814 and 14 more]; ALDH6A1 [PMID 1527093, 4721607, 6418146, 7649996, 7775433, 7923814 and 11 more]; DBT [PMID 1429740, 2188967, 2914958, 4721607, 7649996, 7775433 and 15 more]; HMGCS2 [PMID 7649996, 7775433, 7893153, 7923814, 9469587, 9568246 and 10 more]; PCCA, PCCB [PMID 3460076, 8188292, 9469587, 9819701, 10407780].
ACAD8 catalyses a step that precedes the step catalysed by ACADM, ACADS, ACADSB; ECHS1 [PMID 2565344, 3035565, 7558027, 7698750, 8276399, 8824301 and 8 more].
ACADM catalyses a step that precedes the step catalysed by ACAD8, ACADSB [PMID 1047780, 2565344, 3035565, 7698750, 8276399, 8973539 and 10 more]; ACADS [PMID 1047780, 2565344, 3035565, 7698750, 8276399, 8973539 and 9 more]; ECHS1 [PMID 1047780, 2565344, 3035565, 3597357, 7558027, 7698750 and 19 more]; IVD [PMID 1047780, 8973539, 9214289, 9469587, 9819701, 10407780 and 1 more].
ACADS catalyses a step that precedes the step catalysed by ACAD8, ACADSB [PMID 2565344, 3035565, 7698750, 8276399, 12359132, 12359260 and 1 more]; ACADM [PMID 2565344, 3035565, 7698750, 8276399, 12359132, 12359260 and 3 more]; ECHS1 [PMID 2565344, 3035565, 3597357, 7558027, 7698750, 8276399 and 9 more]; IVD.
ACADSB catalyses a step that precedes the step catalysed by ACAD8 [PMID 1047780, 2565344, 3035565, 7698750, 8276399, 8973539 and 8 more]; ACADM [PMID 1047780, 1730577, 1912723, 2565344, 3035565, 7318031 and 14 more]; ACADS [PMID 1047780, 2565344, 3035565, 7698750, 8276399, 8973539 and 9 more]; ECHS1 [PMID 1047780, 1730577, 1912723, 1988037, 2112956, 2565344 and 21 more]; IVD [PMID 1047780, 8973539, 9214289, 9469587, 9819701, 10407780 and 1 more].
ACAT1 catalyses a step that precedes the step catalysed by ACAA2 [PMID 676035, 3597357, 3709573, 4062874, 4721607, 7649996 and 17 more]; ALDH2; ALDH6A1 [PMID 676035, 1527093, 6418146, 10947204, 17371050, 20167786 and 1 more]; BCKDHA, DBT [PMID 676035, 1429740, 2188967, 2365818, 2914958, 3718468 and 8 more]; BCKDHB [PMID 676035, 1429740, 2188967, 2365818, 2699399, 2914958 and 10 more]; DLD [PMID 676035, 1429740, 1542694, 2188967, 2365818, 2914958 and 19 more]; HMGCS2 [PMID 676035, 3709573, 5725512, 7893153, 11479731, 17371050]; OXCT1 [PMID 10964512, 11756565].
ALDH6A1 catalyses a step that precedes the step catalysed by ACADM [PMID 1527093, 2565344, 3035565, 7698750, 8276399, 10947204 and 3 more]; ACAT1 [PMID 676035, 1527093, 6418146, 10947204, 17371050]; HMGCS2 [PMID 1527093, 6418146, 7893153, 10947204]; MCCC1, MCCC2 [PMID 10947204, 11170888]; PCCA, PCCB [PMID 1527093, 3460076, 6765947, 8188292, 8434582, 10947204 and 2 more].
AUH catalyses a step that precedes the step catalysed by HMGCL [PMID 3082934, 8027038, 11129331, 11738050, 12434311].
BCAT1 catalyses a step that precedes the step catalysed by BCKDHA, BCKDHB [PMID 2365818, 6933702, 9621512].
BCKDHA catalyses a step that precedes the step catalysed by BCKDHB [PMID 1429740, 2699399, 2914958, 9665099]; PCCA, PCCB [PMID 3718468, 8434582].
BCKDHB catalyses a step that precedes the step catalysed by BCKDHA; PCCA, PCCB [PMID 3718468, 8434582].
DBT catalyses a step that precedes the step catalysed by ACAD8 [PMID 1429740, 2365818, 2914958, 11013134]; ACADM [PMID 1429740, 2914958, 11013134]; ACADSB [PMID 1429740, 2914958, 9621512, 11013134]; ACADS, DLD; IVD [PMID 1429740, 2365818, 2914958, 7640268, 9214289]; PCCA, PCCB [PMID 3718468, 8434582].
DLD catalyses a step that precedes the step catalysed by BCKDHA, HSD17B10; BCKDHB [PMID 1429740, 2699399, 2914958, 9665099, 15355973]; HMGCS2 [PMID 3174635, 7893153, 9045657, 11479731, 12372595, 16049940 and 1 more]; PCCA, PCCB [PMID 3718468, 8434582].
ECHS1 catalyses a step that precedes the step catalysed by ABAT; ACADM [PMID 1047780, 2565344, 3035565, 7698750, 7923814, 8188708 and 15 more]; ALDH2 [PMID 12654921, 20195903, 20490924]; ALDH6A1 [PMID 1527093, 6418146, 8188708, 10947204, 11580916]; AOX1 [PMID 4452359, 6137188, 7567999, 7834997, 8962082, 11750882]; HIBCH [PMID 8824301, 13457352, 26251176]; HMGCS2 [PMID 7893153, 20195903, 20490924]; HSD17B10 [PMID 1121275, 4452359, 6137188, 7558027, 7567999, 7649996 and 26 more].
HIBADH catalyses a step that precedes the step catalysed by ABAT [PMID 7527207, 16466957]; ALDH2, AOX1; ALDH6A1 [PMID 1527093, 7527207, 10947204, 13416257, 16466957].
HIBCH catalyses a step that precedes the step catalysed by ACAA2 [PMID 13457352, 18371312]; ACAT1 [PMID 3709573, 5725512, 8824301, 13457352, 17371050]; ALDH2, ECHS1; ALDH6A1 [PMID 1527093, 8824301, 10947204, 13457352]; BCKDHA, BCKDHB, DBT [PMID 2188967, 2365818, 3718468, 7918575, 8824301, 9621512 and 4 more]; DLD [PMID 2188967, 2365818, 3174635, 3718468, 7918575, 8076640 and 12 more]; HIBADH [PMID 8824301, 13416257, 13457352, 16466957].
HMGCL catalyses a step that precedes the step catalysed by ACAA2 [PMID 4721607, 7649996, 7775433, 7923814, 8241273, 8440722 and 10 more]; ACAT1 [PMID 676035, 8027038, 8440722, 11129331, 17371050, 20167786 and 1 more]; HMGCS2 [PMID 7893153, 8027038, 8440722, 11129331, 11479731]; OXCT1 [PMID 6016620, 8027038, 8440722, 8751852, 10964512, 11129331 and 1 more].
HMGCS2 catalyses a step that precedes the step catalysed by ACAA2 [PMID 7649996, 7775433, 7893153, 7923814, 9469587, 9568246 and 10 more]; ACADSB, ALDH2; ACAT1 [PMID 676035, 3709573, 5725512, 7893153, 11479731, 17371050]; ALDH6A1 [PMID 1527093, 6418146, 7893153, 10947204, 11479731]; BCKDHA, DBT [PMID 1429740, 2188967, 2365818, 2914958, 3718468, 7893153 and 6 more]; BCKDHB [PMID 1429740, 2188967, 2365818, 2699399, 2914958, 3718468 and 8 more]; DLD [PMID 1429740, 1542694, 2188967, 2365818, 2914958, 3174635 and 17 more]; HMGCL [PMID 7893153, 8027038, 8440722, 11129331, 11479731].
HSD17B10 catalyses a step that precedes the step catalysed by ACAA2 [PMID 7567999, 7649996, 7775433, 7846063, 7923814, 7946524 and 15 more]; ALDH2, DLD; HMGCS2 [PMID 7893153, 17143551, 17143552].
IVD catalyses a step that precedes the step catalysed by ACADM, ACADS, ACADSB.
MCEE catalyses a step that precedes the step catalysed by MMUT [PMID 1346616, 1670635, 1970180, 1977311, 2567699, 7909321 and 13 more].
MMUT catalyses a step that precedes the step catalysed by OXCT1 [PMID 1346616, 2567699, 6016620, 8751852, 8990001, 10964512 and 7 more].
OXCT1 catalyses a step that precedes the step catalysed by ACAA2 [PMID 18371312]; ACAT1 [PMID 3709573, 6016620, 8751852, 10964512, 11756565, 17371050]; HMGCS2 [PMID 6016620, 7893153, 8751852, 10964512, 11479731, 11756565].
Each of PCCA, PCCB catalyses a step that precedes the step catalysed by MCEE [PMID 3460076, 6765947, 8188292, 8434582, 11481338, 13752080 and 2 more].
Coenzyme A is consumed under control of ACAA2, ALDH6A1, DBT.
acetoacetic acid is consumed under control of OXCT1 [PMID 8751852, 11756565].
acetoacetyl-CoA is consumed under control of HMGCS2.
acetyl-CoA is consumed under control of ACAT1, HMGCS2.
water is consumed under control of ALDH2, ALDH6A1, HMGCS2.
succinyl-CoA is consumed under control of OXCT1.
(2S,3S)-3-hydroxy-2-methylbutanoyl-CoA is consumed under control of HSD17B10 [PMID 12696021, 15342248].
(R)-methylmalonyl-CoA is consumed under control of MMUT [PMID 1670635, 1970180, 1977311, 2567699, 7909321, 8990001 and 10 more].
(S)-methylmalonyl-CoA is consumed under control of MCEE [PMID 11481338, 13934211].
(3S)-3-hydroxy-3-methylglutaryl-CoA is consumed under control of HMGCL [PMID 8440722, 11111079, 11129331].
2-methylacetoacetyl-CoA is consumed under control of ACAA2, HSD17B10.
2-methylbutanoyl-CoA is consumed under control of ACADM, ACADS, ACADSB.
2-methylcrotonoyl-CoA is consumed under control of ACADM, ECHS1.
isobutyryl-CoA is consumed under control of ACAD8, ACADM, ACADS, ACADSB.
3-methylbut-2-enoyl-CoA is consumed under control of ACADM, MCCC1, MCCC2.
isovaleryl-CoA is consumed under control of ACADM, IVD.
trans-3-methylglutaconyl-CoA is consumed under control of AUH [PMID 3082934, 11738050, 12434311].
propionyl-CoA is consumed under control of PCCA, PCCB [PMID 6765947, 13752080, 16023992].
Each of L-leucine, L-valine, L-isoleucine is consumed under control of BCAT1 [PMID 6933702, 9165094].
NAD(+) is consumed under control of ALDH2, ALDH6A1, DLD.
Each of L-glutamic acid, (S)-3-aminoisobutyric acid is consumed under control of ABAT.
Each of 3-methyl-2-oxobutanoic acid, lipoamide, 3-methyl-2-oxovaleric acid, 4-methyl-2-oxopentanoic acid, 2-methyl-1-hydroxypropylthiamine diphosphate, 3-Methyl-1-hydroxybutyl-ThPP, thiamine(1+) diphosphate is consumed under control of BCKDHA, BCKDHB.
hydrogencarbonate is consumed under control of MCCC1, MCCC2 [PMID 7059658, 7356336, 11170888, 11181649, 11406611, 16023992]; PCCA, PCCB [PMID 3460076, 8188292, 8434582].
Each of S(8)-(2-methylpropanoyl)dihydrolipoamide, S(8)-(3-methylbutanoyl)dihydrolipoamide, S(8)-(2-methylbutanoyl)dihydrolipoamide is consumed under control of DBT.
dihydrolipoamide is consumed under control of DLD [PMID 15355973].
methacrylyl-CoA is consumed under control of ACADM; ECHS1 [PMID 9073515, 26251176].
(S)-methylmalonaldehydic acid is consumed under control of ABAT, ALDH2, ALDH6A1, AOX1.
(S)-3-hydroxyisobutyryl-CoA is consumed under control of HIBCH [PMID 8824301].
3-hydroxyisovaleryl-CoA is consumed under control of ECHS1.
2-oxoglutaric acid is consumed under control of ABAT, BCAT1.
(S)-3-hydroxyisobutyric acid is consumed under control of ECHS1, HIBADH.
Coenzyme A is used to produce 2-methylbutanoyl-CoA, NADH, acetyl-CoA, dihydrolipoamide, hydrogencarbonate, isobutyryl-CoA, isovaleryl-CoA, propionyl-CoA.
Each of acetoacetic acid, succinyl-CoA is used to produce acetoacetyl-CoA, succinic acid.
acetoacetyl-CoA is used to produce (3S)-3-hydroxy-3-methylglutaryl-CoA, Coenzyme A.
acetyl-CoA is used to produce (3S)-3-hydroxy-3-methylglutaryl-CoA, Coenzyme A, acetoacetyl-CoA.
water is used to produce (3S)-3-hydroxy-3-methylglutaryl-CoA, Coenzyme A, NADH, methylmalonic acid, propionyl-CoA; hydrogencarbonate [PMID 7011879, 7574487, 7672338, 10677517, 10938543, 11101628 and 10 more].
(2S,3S)-3-hydroxy-2-methylbutanoyl-CoA is used to produce 2-methylacetoacetyl-CoA [PMID 12696021, 15342248].
(R)-methylmalonyl-CoA is used to produce succinyl-CoA.
(S)-methylmalonyl-CoA is used to produce (R)-methylmalonyl-CoA [PMID 11481338, 13934211].
(3S)-3-hydroxy-3-methylglutaryl-CoA is used to produce acetoacetic acid [PMID 8440722]; acetyl-CoA.
2-methylacetoacetyl-CoA is used to produce acetyl-CoA; (2S,3S)-3-hydroxy-2-methylbutanoyl-CoA [PMID 12696021, 15342248]; propionyl-CoA [PMID 17371050].
2-methylbutanoyl-CoA is used to produce 2-methylcrotonoyl-CoA.
2-methylcrotonoyl-CoA is used to produce (2S,3S)-3-hydroxy-2-methylbutanoyl-CoA, 2-methylbutanoyl-CoA.
isobutyryl-CoA is used to produce methacrylyl-CoA.
3-methylbut-2-enoyl-CoA is used to produce isovaleryl-CoA, trans-3-methylglutaconyl-CoA.
Each of isovaleryl-CoA, 3-hydroxyisovaleryl-CoA is used to produce 3-methylbut-2-enoyl-CoA.
trans-3-methylglutaconyl-CoA is used to produce (3S)-3-hydroxy-3-methylglutaryl-CoA.
propionyl-CoA is used to produce (S)-methylmalonyl-CoA [PMID 6765947, 13752080, 16023992].
L-leucine is used to produce 4-methyl-2-oxopentanoic acid, L-glutamic acid.
NAD(+) is used to produce NADH, hydrogencarbonate, hydron, lipoamide, methylmalonic acid, propionyl-CoA.
L-glutamic acid is used to produce (S)-3-aminoisobutyric acid, 2-oxoglutaric acid.
L-valine is used to produce 3-methyl-2-oxobutanoic acid, L-glutamic acid.
Each of 3-methyl-2-oxobutanoic acid, 3-methyl-2-oxovaleric acid is used to produce 2-methyl-1-hydroxypropylthiamine diphosphate.
L-isoleucine is used to produce 3-methyl-2-oxovaleric acid, L-glutamic acid.
lipoamide is used to produce S(8)-(2-methylbutanoyl)dihydrolipoamide, S(8)-(2-methylpropanoyl)dihydrolipoamide, S(8)-(3-methylbutanoyl)dihydrolipoamide [PMID 11839747, 12387880, 15576032]; thiamine(1+) diphosphate.
hydrogencarbonate is used to produce (S)-methylmalonyl-CoA; trans-3-methylglutaconyl-CoA [PMID 7356336, 11181649, 11406611, 16023992].
S(8)-(2-methylpropanoyl)dihydrolipoamide is used to produce isobutyryl-CoA; dihydrolipoamide [PMID 1429740, 1943690, 2699399, 7963542, 9665099, 10966480].
dihydrolipoamide is used to produce NADH, hydron; lipoamide [PMID 15355973].
S(8)-(3-methylbutanoyl)dihydrolipoamide is used to produce isovaleryl-CoA; dihydrolipoamide [PMID 1943690].
methacrylyl-CoA is used to produce isobutyryl-CoA; (S)-3-hydroxyisobutyryl-CoA [PMID 9073515, 26251176].
(S)-methylmalonaldehydic acid is used to produce (S)-3-aminoisobutyric acid, 2-oxoglutaric acid, NADH, hydrogen peroxide, hydrogencarbonate, methylmalonic acid, propionyl-CoA.
(S)-3-hydroxyisobutyryl-CoA is used to produce (S)-3-hydroxyisobutyric acid, Coenzyme A.
S(8)-(2-methylbutanoyl)dihydrolipoamide is used to produce 2-methylbutanoyl-CoA; dihydrolipoamide [PMID 1943690].
methylmalonic acid is used to produce (R)-methylmalonyl-CoA.
2-oxoglutaric acid is used to produce (S)-methylmalonaldehydic acid, 3-methyl-2-oxobutanoic acid, 3-methyl-2-oxovaleric acid, 4-methyl-2-oxopentanoic acid, L-glutamic acid.
(S)-3-aminoisobutyric acid is used to produce (S)-methylmalonaldehydic acid, L-glutamic acid.
(S)-3-hydroxyisobutyric acid is used to produce (S)-methylmalonaldehydic acid.
4-methyl-2-oxopentanoic acid is used to produce 3-Methyl-1-hydroxybutyl-ThPP.
2-methyl-1-hydroxypropylthiamine diphosphate is used to produce S(8)-(2-methylbutanoyl)dihydrolipoamide, S(8)-(2-methylpropanoyl)dihydrolipoamide, thiamine(1+) diphosphate.
3-Methyl-1-hydroxybutyl-ThPP is used to produce S(8)-(3-methylbutanoyl)dihydrolipoamide, thiamine(1+) diphosphate.
thiamine(1+) diphosphate is used to produce 2-methyl-1-hydroxypropylthiamine diphosphate, 3-Methyl-1-hydroxybutyl-ThPP.
ABAT controls production of (S)-3-aminoisobutyric acid, (S)-methylmalonaldehydic acid, 2-oxoglutaric acid, L-glutamic acid.
ACAA2 controls production of acetyl-CoA, propionyl-CoA.
ACAD8 controls production of methacrylyl-CoA [PMID 9889013, 11013134, 12359132, 14752098].
ACADM controls production of 2-methylbutanoyl-CoA, 2-methylcrotonoyl-CoA, 3-methylbut-2-enoyl-CoA, isobutyryl-CoA, isovaleryl-CoA; methacrylyl-CoA [PMID 11013134].
ACADS controls production of 2-methylcrotonoyl-CoA, methacrylyl-CoA.
ACADSB controls production of 2-methylcrotonoyl-CoA [PMID 10832746, 11013134]; methacrylyl-CoA.
ACAT1 controls production of Coenzyme A, acetoacetyl-CoA.
ALDH2 controls production of NADH, methylmalonic acid.
ALDH6A1 controls production of propionyl-CoA [PMID 1527093, 10947204]; NADH; hydrogencarbonate [PMID 10947204].
AOX1 controls production of hydrogen peroxide [PMID 43154, 6380540, 11050152, 11306106, 14709625, 22279051]; methylmalonic acid.
AUH controls production of (3S)-3-hydroxy-3-methylglutaryl-CoA [PMID 3082934, 12434311].
BCAT1 controls production of 3-methyl-2-oxovaleric acid, 4-methyl-2-oxopentanoic acid, L-glutamic acid; 3-methyl-2-oxobutanoic acid [PMID 16141215].
BCKDHA controls production of 2-methyl-1-hydroxypropylthiamine diphosphate, 3-Methyl-1-hydroxybutyl-ThPP, S(8)-(2-methylbutanoyl)dihydrolipoamide, S(8)-(2-methylpropanoyl)dihydrolipoamide, S(8)-(3-methylbutanoyl)dihydrolipoamide, thiamine(1+) diphosphate.
BCKDHB controls production of S(8)-(2-methylpropanoyl)dihydrolipoamide [PMID 2699399, 9665099]; 2-methyl-1-hydroxypropylthiamine diphosphate, 3-Methyl-1-hydroxybutyl-ThPP, S(8)-(2-methylbutanoyl)dihydrolipoamide, S(8)-(3-methylbutanoyl)dihydrolipoamide, thiamine(1+) diphosphate.
DBT controls production of 2-methylbutanoyl-CoA, dihydrolipoamide, isobutyryl-CoA, isovaleryl-CoA.
DLD controls production of NADH, hydron; lipoamide [PMID 15355973].
ECHS1 controls production of (2S,3S)-3-hydroxy-2-methylbutanoyl-CoA, (S)-methylmalonaldehydic acid, 3-methylbut-2-enoyl-CoA; (S)-3-hydroxyisobutyryl-CoA [PMID 9073515, 26251176].
HIBADH controls production of (S)-methylmalonaldehydic acid.
HIBCH controls production of (S)-3-hydroxyisobutyric acid, Coenzyme A.
HMGCL controls production of acetoacetic acid [PMID 8440722]; acetyl-CoA.
HMGCS2 controls production of Coenzyme A; (3S)-3-hydroxy-3-methylglutaryl-CoA [PMID 1358203, 7893153, 11479731].
HSD17B10 controls production of (2S,3S)-3-hydroxy-2-methylbutanoyl-CoA; 2-methylacetoacetyl-CoA [PMID 12696021, 15342248].
IVD controls production of 3-methylbut-2-enoyl-CoA.
Each of MCCC1, MCCC2 controls production of trans-3-methylglutaconyl-CoA [PMID 7356336, 11170888, 11181649, 11406611, 16023992].
MCEE controls production of (R)-methylmalonyl-CoA [PMID 11481338, 13934211].
MMUT controls production of succinyl-CoA.
OXCT1 controls production of acetoacetyl-CoA, succinic acid.
Each of PCCA, PCCB controls production of (S)-methylmalonyl-CoA [PMID 6765947, 13752080, 16023992].
Coenzyme A reacts with (S)-methylmalonaldehydic acid, 2-methylacetoacetyl-CoA, NAD(+), S(8)-(2-methylbutanoyl)dihydrolipoamide, S(8)-(2-methylpropanoyl)dihydrolipoamide, S(8)-(3-methylbutanoyl)dihydrolipoamide, water.
acetoacetic acid reacts with succinyl-CoA.
acetoacetyl-CoA reacts with acetyl-CoA, water.
acetyl-CoA reacts with water.
water reacts with (S)-methylmalonaldehydic acid, NAD(+).
Each of 3-methylbut-2-enoyl-CoA, propionyl-CoA reacts with hydrogencarbonate.
Each of L-leucine, L-valine, L-isoleucine reacts with 2-oxoglutaric acid.
NAD(+) reacts with (S)-methylmalonaldehydic acid, dihydrolipoamide.
L-glutamic acid reacts with (S)-methylmalonaldehydic acid.
Each of 3-methyl-2-oxobutanoic acid, 3-methyl-2-oxovaleric acid, 4-methyl-2-oxopentanoic acid reacts with thiamine(1+) diphosphate.
lipoamide reacts with 2-methyl-1-hydroxypropylthiamine diphosphate, 3-Methyl-1-hydroxybutyl-ThPP.
2-oxoglutaric acid reacts with (S)-3-aminoisobutyric acid.
2-methyl-1-hydroxypropylthiamine diphosphate reacts with 3-Methyl-1-hydroxybutyl-ThPP.
Found in complexes with one another: BCKDHA, BCKDHB [PMID 3593587, 10745006, 14681455, 17329260].

Genes (30): ABAT, ACAA2, ACAD8, ACADM, ACADS, ACADSB, ACAT1, ALDH2, ALDH6A1, AOX1, AUH, BCAT1, BCKDHA, BCKDHB, DBT, DLD, ECHS1, HIBADH, HIBCH, HMGCL, HMGCS2, HSD17B10, IVD, MCCC1, MCCC2, MCEE, MMUT, OXCT1, PCCA, PCCB
Small molecules (47): (2S,3S)-3-hydroxy-2-methylbutanoyl-CoA; (3S)-3-hydroxy-3-methylglutaryl-CoA; (R)-methylmalonyl-CoA; (S)-3-aminoisobutyric acid; (S)-3-hydroxyisobutyric acid; (S)-3-hydroxyisobutyryl-CoA; (S)-methylmalonaldehydic acid; (S)-methylmalonyl-CoA; 2-methyl-1-hydroxypropylthiamine diphosphate; 2-methylacetoacetyl-CoA; 2-methylbutanoyl-CoA; 2-methylcrotonoyl-CoA; 2-oxoglutaric acid; 3-Methyl-1-hydroxybutyl-ThPP; 3-hydroxyisovaleryl-CoA; 3-methyl-2-oxobutanoic acid; 3-methyl-2-oxovaleric acid; 3-methylbut-2-enoyl-CoA; 4-methyl-2-oxopentanoic acid; Coenzyme A; L-glutamic acid; L-isoleucine; L-leucine; L-valine; NAD(+); NADH; S(8)-(2-methylbutanoyl)dihydrolipoamide; S(8)-(2-methylpropanoyl)dihydrolipoamide; S(8)-(3-methylbutanoyl)dihydrolipoamide; acetoacetic acid; acetoacetyl-CoA; acetyl-CoA; dihydrolipoamide; hydrogen peroxide; hydrogencarbonate; hydron; isobutyryl-CoA; isovaleryl-CoA; lipoamide; methacrylyl-CoA; methylmalonic acid; propionyl-CoA; succinic acid; succinyl-CoA; thiamine(1+) diphosphate; trans-3-methylglutaconyl-CoA; water

Pathway: beta-Ketothiolase Deficiency